A compound

Properties:
* Formula: C25H29N3O2
* Exact mass: 403.2260
* Mol weight: 403.52

The compound described above: Pleurostyline
KEGG compound C10612

Cross-references:
* CAS: 67257-79-8
* PubChem: 12795
* KNApSAcK: C00002358
* NIKKAJI: J37.235H
